CTP biosynthesis via salvage pathway in Latilactobacillus sakei subsp. sakei (strain 23K) (Lactobacillus sakei subsp. sakei)

Class: Pyrimidine metabolism

Sub-pathway: CTP from cytidine
Step 1 of 3: Uridine kinase, gene udk (LCA_1373), UniProt Q38VV6, EC 2.7.1.48
  uridine + ATP = UMP + ADP + H(+) [RHEA:16825]
  cytidine + ATP = CMP + ADP + H(+) [RHEA:24674]
  Location: Cytoplasm
  Evidence for the pathway: by sequence model
